Operon: yqjB->yqjC operon
Species: Bacillus subtilis 168
Database: SubtiWiki

Genes in order:
1. yqjB (BSU_23940): putative L,D-transpeptidase
2. yqjC (BSU_23930): unknown

Sigma factor: sigG
Repressed by: spoVT
